Candidate Homo sapiens genes, from OCR of the figure and alias matching: APOE, ASS1, ABCA1, GTSE1, PCYT1B, APP

Caption: Effects of marine sterols on APP processing pathways in AD. In the amyloidogenic pathway, APP is cleaved by β-secretase, which produces a soluble amyloid precursor protein β (sAPP β) and a C-terminal fragment β (CTFβ) or C99 fragment. The C99 fragment is cleaved by γ-secretase to generate Aβ and C-terminal fragment γ (CTFγ) or AICD. Further, Aβ constructs Aβ oligomers which ultimately form fibrils and Aβ plaques. Interestingly, fucosterol and other marine sterols inhibit β-secretase, protect against Aβ-mediated inflammation and promote Aβ-clearance.
Paper: Prospects of Marine Sterols against Pathobiology of Alzheimer’s Disease: Pharmacological Insights and Technological Advances. Md. Ataur Rahman, et al. Mar Drugs. 2021 Mar;19(3):167. PMC8003995, F3
Pathway figure: Marine sterols on APP processing pathways in AD
